Pathway: L-tryptophan biosynthesis
Organism: Xanthomonas campestris pv. campestris (strain B100)

Class: Amino-acid biosynthesis

Sub-pathway: L-tryptophan from chorismate
Step 2 of 5: Anthranilate phosphoribosyltransferase, gene trpD (xcc-b100_0499), UniProt B0RMZ8, EC 2.4.2.18
  N-(5-phospho-beta-D-ribosyl)anthranilate + diphosphate = 5-phospho-alpha-D-ribose 1-diphosphate + anthranilate [RHEA:11768]
  Cofactors: Mg(2+)
  Function: Catalyzes the transfer of the phosphoribosyl group of 5-phosphorylribose-1-pyrophosphate (PRPP) to anthranilate to yield N-(5'-phosphoribosyl)-anthranilate (PRA).
  Evidence for the pathway: by sequence model
Step 3 of 5: N-(5'-phosphoribosyl)anthranilate isomerase, gene trpF (xcc-b100_1617), UniProt B0RR82, EC 5.3.1.24
  N-(5-phospho-beta-D-ribosyl)anthranilate = 1-(2-carboxyphenylamino)-1-deoxy-D-ribulose 5-phosphate [RHEA:21540]
  Evidence for the pathway: by sequence model
Step 5 of 5: Tryptophan synthase alpha chain, gene trpA (xcc-b100_1621), UniProt B0RR86, EC 4.2.1.20
  (1S,2R)-1-C-(indol-3-yl)glycerol 3-phosphate + L-serine = D-glyceraldehyde 3-phosphate + L-tryptophan + H2O [RHEA:10532]
  Evidence for the pathway: by sequence model
Step 5 of 5: Tryptophan synthase beta chain, gene trpB (xcc-b100_1619), UniProt B0RR84, EC 4.2.1.20
  (1S,2R)-1-C-(indol-3-yl)glycerol 3-phosphate + L-serine = D-glyceraldehyde 3-phosphate + L-tryptophan + H2O [RHEA:10532]
  Cofactors: pyridoxal 5'-phosphate
  Function: The beta subunit is responsible for the synthesis of L-tryptophan from indole and L-serine.
  Evidence for the pathway: by sequence model
